Organism: Saccharomyces cerevisiae S288C
EC: 1.2.1.3
General function: Involved in oxidoreductase activity
Specific function: An aldehyde + NAD(P)(+) + H(2)O = an acid + NAD(P)H

Metabolites:
Acetaldehyde; 3-Aminopropionaldehyde; Acetic acid; NAD; Phenylacetaldehyde; NADH; Beta-Alanine; NAD(+); NADPH; NADP; hydron; water; Phenylacetic acid; Glyceric acid; Glyceraldehyde

Gene Ontology:
Function: catalytic activity; oxidoreductase activity
Process: metabolic process; oxidation reduction

References:
PMID 9169872, PMID 10407263, PMID 14562106

Protein: Aldehyde dehydrogenase [NAD(P)+] 2 (ALD3, YMR169C, UniProt P54114)